A KEGG ortholog group

Functional classification:
- KEGG Orthology (KO) > Brite Hierarchies > Protein families: signaling and cellular processes > Transporters
- Transporters > Major facilitator superfamily (MFS) > Sugar transporters > Sugar porter (SP) family

Name of this ortholog: MFS transporter, SP family, galactose:H+ symporter
KEGG ortholog K08137
Symbol: galP

Genes in model organisms:
- Escherichia coli K-12 MG1655: galP

Cross-references:
- COG: COG0477
- TC: 2.A.1.1.1
